Ligand: KDR
Organism: Homo sapiens
Protein name: Vascular endothelial growth factor receptor 2

Receptors in cell-cell communication lists:
SEMA6D (Semaphorin-6D): listed by Baccin 2019 (via LIANA), OmniPath ligrecextra; most lists have ligand and receptor the other way round
ADRB2 (Beta-2 adrenergic receptor): listed by Cellinker (via LIANA)
CD44 (CD44 antigen): listed by Cellinker (via LIANA)
EFNB2 (Ephrin-B2): listed by Cellinker (via LIANA)
ENG (Endoglin): listed by Cellinker (via LIANA)
EPOR (Erythropoietin receptor): listed by Cellinker (via LIANA)
VEGFA (Vascular endothelial growth factor A, long form): listed by HPMR (via LIANA); most lists have ligand and receptor the other way round